FBXL20 (Homo sapiens): relations recorded in PhosphoSitePlus

FBXL20 has its phosphorylation controlled by GSK3A [PMID 17494752, 18088087, 18578522, 18669648, 19690332, 20230923 and 27 more]; GSK3B [PMID 17494752, 18088087, 18578522, 18669648, 19690332, 20230923 and 27 more].